# Probable adenine permease PurP (purP, b3714, UniProt P31466)

Organism: Escherichia coli K-12 MG1655
Location: Cell inner membrane; Multi-pass membrane protein
General function: Involved in transporter activity
Specific function: High-affinity uptake of adenine

## Pathways
adenine and adenosine salvage I (PW002069); adenine and adenosine salvage II (PW002071)

## Metabolites
Adenine; Hydrogen ion

## Gene Ontology
Component: cell part; membrane
Function: transporter activity
Process: establishment of localization; transmembrane transport; transport

## References
PMID 9278503, PMID 7686882, PMID 6198438, PMID 8165228, PMID 15919996, PMID 16738553